Gibberellin A44
KEGG compound C12308
Also called: Gibberellin 44

Properties
  Formula: C20H26O5
  Exact mass: 346.1780
  Mol weight: 346.42

Reactions
  Gibberellin A44 + 2-Oxoglutarate + Oxygen <=> Gibberellin A19 + Succinate + CO2 (R07184, EC 1.14.11.12)

Classification
  Lipids > PR  Prenol lipids > PR01 Isoprenoids > PR0104 C20 isoprenoids (diterpenes) > PR010417 Gibberellins
  Phytochemical compounds > Terpenoids > Diterpenoids (C20) > Gibberellins

Cross-references
  PubChem: 582699
  ChEBI: 28211
  LIPIDMAPS: LMPR0104170030
  KNApSAcK: C00000044
  J-GLOBAL: J9.330K
